Organism: Cutibacterium acnes KPA171202
EC: 2.7.8.-
Specific function: Catalyzes the conjugation of the 1'-hydroxyl group of D-myo-inositol-3-phosphate (also named L-myo-inositol-1-phosphate) with a lipid tail of cytidine diphosphate diacylglycerol (CDP-DAG), forming phosphatidylinositol phosphate (PIP) and CMP. PIP is a precursor of phosphatidylinositol (PI) which is an essential lipid required for cell wall formation.
Domains: CDP-OH_P_transf (PF01066)

Pathways:
Glycerophospholipid metabolism (map00564); phosphatidylinositol phosphate biosynthesis

Associated metabolites:
Diacylglycerol; CDP-1

Gene Ontology:
Biological process: phospholipid biosynthetic process
Cellular component: integral to plasma membrane
Molecular function: magnesium ion binding; phosphotransferase activity, for other substituted phosphate groups

References:
PMID 15286373, PMID 24269814

Protein: Phosphatidylinositol phosphate synthase (gene (GENBANK) CDP-DIACYLGLYCEROL--GLYCEROL-3-PHOSPHATE 3-PHOSPHATIDYLTRANSFERASE, UniProt Q6A8U1, HMDBP12090); also called PIP synthase, CDP-diacylglycerol--D-myo-inositol-3-phosphate 3-phosphatidyltransferase